Lysosomes and signaling pathways for maintenance of quiescence in adult neural stem cells
Lysosomes and signaling pathways for maintenance of quiescence in adult neural stem cells. Taeko Kobayashi, et al. FEBS J. 2021 May;288(10):3082-3093. PMC8246936, F2

BMP and Notch signaling cascades. (A) Canonical pathway of BMP signaling. BMPR bind to BMP ligands, and transduce signals via SMAD molecules, which ultimately enhance Id gene expression. Noggin sequesters BMP and antagonizes BMP signaling. (B) Canonical pathway of Notch signaling. Notch receptors bind to ligands on neighboring cells, inducing gamma‐secretase‐mediated cleavage in the signal‐receiving cells (lower). Cleaved Notch receptor (NICD) translocates into the nucleus and activates the expression of Hes genes.

Text mining of the figure suggests these Homo sapiens genes: BMP1, BMP2, BMP3, BMP4, BMP5, BMP6, BMP7, BMP8A, BMP8B, BMP10, BMP15, GDF1, GDF2, GDF3, GDF5, GDF6, GDF7, AMPD1, MXD1, PSMB6, YY1, DLL1, NOTCH1, NOTCH2, NOTCH3, NOTCH4, RBPJ, RRBP1, HES1, HES2, HES3, HES4, HES5, HES6, HES7
